MNXR147517: glycogen phosphorylase

Reaction: alpha-D-glucose 1-phosphate (MNXM1364214) + 1,4-alpha-D-Glucan (MNXM727753) = Starch (MNXM725910) + phosphate (MNXM9)
Not balanced or not checked.
Compounds:
- alpha-D-glucose 1-phosphate (MNXM1364214; chebi:58601), C6H11O9P, charge -2, SMILES O=P([O-])([O-])O[C@H]1O[C@H](CO)[C@@H](O)[C@H](O)[C@H]1O
- 1,4-alpha-D-Glucan (MNXM727753; keggG:G10495)
- Starch (MNXM725910; keggG:G10545), C6H11O6*, charge 0, SMILES [*]O[C@H]1[C@H](O)[C@@H](O)C(O)O[C@@H]1CO
- phosphate (MNXM9; chebi:43474), HO4P, charge -2, SMILES [H]OP(=O)([O-])[O-]
EC numbers: 2.4.1.1 (glycogen phosphorylase)

The same reaction in each source database:
- KEGG R06185: Starch + Orthophosphate <=> 1,4-alpha-D-Glucan + D-Glucose 1-phosphate
